Med16 (MGI:MGI:2158394)
Organism: Mus musculus
Type: Gene Ontology causal activity model

Annotated activities:
- Med16 acts causally upstream of or within transcription by RNA polymerase II [PMID 12093747]
Other statements:
- Med16 (part of mediator complex) [PMID 15340084]
- Med16 (part of mediator complex) [PMID 20508642]